5-aminoimidazole ribonucleotide biosynthesis I

Organism: Arabidopsis thaliana
Source: AraCyc PMN 17

Reactions in order:
1. 5-phospho-α-D-ribose 1-pyrophosphate + L-glutamine + H2O <=> 5-phospho-β-D-ribosylamine + pyrophosphate + L-glutamate (EC 2.4.2.14; PRPPAMIDOTRANS-RXN)
   enzyme: amidophosphoribosyltransferase, encoded by AT2G16570, AT4G38880
   enzyme: amidophosphoribosyltransferase, encoded by AT4G34740; located in plastid stroma; evidence: PMID 14977588, 7948903. Note: The gene encoding the PRPP amidotransferase (ATase) was identified and characterized in Arabiodpsis thaliana. This enzyme is encoded by a small gene family in Arabidopsis consisting of three genes [PMID 7948903]. The knock-out mutant (atd2) for one of them (At4g34740, AtpurF2) showed a characteristic mutant phenotype (growth retardation, leaf chlorosis, white leaves but green cotyledons, lacking palisade mesophyll layer, disorganized thylakoid structure) that could be rescued by the wild-type gene [PMID 14977588].
2. 5-phospho-β-D-ribosylamine + ATP + glycine => H+ + ADP + phosphate + N1-(5-phospho-β-D-ribosyl)glycinamide (EC 6.3.4.13; GLYRIBONUCSYN-RXN)
   enzyme: glycinamide ribonucleotide synthetase, encoded by AT1G09830; evidence: PMID 7920700. Note: The cDNA encoding the glycinamide ribonucleotide synthetase (GAR synthetase) that catalyzes the conversion of phosphoribosyl amine to phosphoribosyl glycineamide has been isolated from Arabidopsis thaliana. The molecular function of the enzyme was confirmed by recombinant expression in E. coli and functional complementation of a GAR synthetase mutant E. coli strain [PMID 7920700].
3. a 10-formyltetrahydrofolate + N1-(5-phospho-β-D-ribosyl)glycinamide <=> a tetrahydrofolate + N2-formyl-N1-(5-phospho-β-D-ribosyl)glycinamide + H+ (EC 2.1.2.2; GART-RXN)
   enzyme: phosphoribosylglycinamide formyltransferase, encoded by AT1G31220; evidence: PMID 7920700. Note: The cDNA encoding the glycinamide ribonucleotide transformylase (GAR transformylase) that catalyzes the conversion of phosphoribosyl glycineamide to phosphoribosyl N-formylglycineamide has been isolated from Arabidopsis thaliana. The molecular function of the enzyme was confirmed by recombinant expression in E. coli and functional complementation of a GAR transformylase mutant E. coli strain. The GAR transformylase has been confirmed to be N10-formyltetrahydrofolate-dependent, which appears to be the plant specific enzyme in contrast to the additional enzyme that can employ formate being found exclusively in bacteria [PMID 7920700].
4. ATP + N2-formyl-N1-(5-phospho-β-D-ribosyl)glycinamide + L-glutamine + H2O => H+ + L-glutamate + ADP + phosphate + 2-(formamido)-N1-(5-phospho-β-D-ribosyl)acetamidine (EC 6.3.5.3; FGAMSYN-RXN)
   enzyme: phosphoribosylformylglycinamidine synthase, encoded by AT1G74260
5. ATP + 2-(formamido)-N1-(5-phospho-β-D-ribosyl)acetamidine => H+ + ADP + phosphate + 5-amino-1-(5-phospho-β-D-ribosyl)imidazole (EC 6.3.3.1; AIRS-RXN)
   enzyme: phosphoribosylformylglycinamidine cyclo-ligase, encoded by AT3G55010; evidence: PMID 8108507, 7920700, 3036807, 4084560. Note: The cDNA encoding phosphoribosylformylglycinamidine cyclo-ligase (syn. AIR synthetase) was identified and isolated from Arabidopsis thaliana. The functional confirmation of the enzymatic activity was done by functional suppression of E. coli auxotrophs using expressed Arabidopsis leaf cDNAs [PMID 8108507] [PMID 7920700]. The enzyme was characterized to possess a monofunctional activity which corresponds to characterized bacterial enzymes [PMID 3036807] and distinguished the protein from other eukaryotic organism with multiple enzymatic activities [PMID 4084560].

Genes (8): ASE1, ASE3, ASE2, PUR2, AT1G31220, PUR4, PUR5, AT2G46308

Identifier: PWY-6121
Pathway class: 5-Aminoimidazole Ribonucleotide Biosynthesis
Part of: superpathway of purine nucleotides de novo biosynthesis I
Linked pathways: 5-phospho-α-D-ribose 1-pyrophosphate -> PRPP biosynthesis
References: PMID 8108507, 8938402, 11737647

Summary:
Supporting evidence for this pathway in Arabidopsis thaliana col: This pathway is on the list of Common Viridiplantae Pathways (CVP) generated for the COMET project, which includes pathways that are thought to be present in all or most Viridiplantae species including algae. All UPP pathways are automatically imported into databases regardless of Pathologic predictions. Summary from MetaCyc: 5-amino-1-(5-phospho-β-D-ribosyl)imidazole (AIR) is a key intermediate in the biosynthesis of purine nocleotides and thiamine. It is synthesized from 5-phospho-α-D-ribose 1-pyrophosphate (PRPP) in 5 steps, catalyzed by the enzymes amidophosphoribosyltransferase, phosphoribosylamine-glycine ligase, phosphoribosylglycinamide formyltransferase, phosphoribosylformylglycinamide synthetase and phosphoribosylformylglycinamide cyclo-ligase. The pathway is highly conserved among organisms, but its regulation and the organization of the genes encoding the enzymes vary. Regulation of the pathway has been well studied in microbes such as Escherichia coli, Bacillus subtilis and Saccharomyces cerevisiae, but little is known about its regulation in higher eukaryotes [PMID 8938402]. Some organisms, such as the mycoplasmas, do not biosynthesize purine and pyrimidine bases de novo and must rely on salvage pathways [PMID 11737647].
